Complex: ESR1-NCOA3-NCOR2 complex
Species: Homo sapiens
Database: CORUM
Description: Formation of the ESR1-NCOA3-NCOR2 complex is ligand-independent.
Synonyms: ESR1-SRC3-SMRT complex
Functions: nucleus; response to estradiol; cellular response to hormone stimulus; positive regulation of DNA-templated transcription
Drugs: Using luciferase reporter gene experiments in HeLa cells, it was shown that estradiol increases the activity of the ESR1-NCOA3-NCOR2 complex (PMID: 20392877).
Cell line: MCF-7 cells; HeLa cells
Purification: coimmunoprecipitation; chromatin immunoprecipitation assay
Reference: PMID 20392877

Subunits (3):
- ESR1 (estrogen receptor 1): Estrogen receptor
- NCOA3 (nuclear receptor coactivator 3): Nuclear receptor coactivator 3
- NCOR2 (nuclear receptor corepressor 2): Nuclear receptor corepressor 2
